# Vasodilation
Type: phenotype
Organism: Homo sapiens
Identifier: SIGNOR-PH223

Curated causal relations that act on it:
hydrosulfide (small molecule) up-regulates Vasodilation (phenotype) (indirect).
  Evidence (PMID 26539823): We have recently shown, that in arterial (HAEC) end venular (HUVEC) endothelial cells, GPBAR1 agonism increases the expression/ activity of cystathione-γ-liase (CSE, CTH, EC 4.4.1), a key enzyme in the "trans-sulfuration pathway" that generates hydrogen sulfide (H2S), a vasodilatory agent